Possible Homo sapiens genes, matched automatically to the figure's text: MTOR, CYLD, RALB, TBK1

Caption: Solid tumors activate the NF-κB pathway to maintain cell survival. (A) IKKε is frequently overexpressed in breast cancer in association with a gain or amplification of its genomic locus. IKKε phosphorylates a serine residue in CYLD, thereby lowering its deubiquitinase activity toward the IKKγ subunit, leading to a more active IKK enzyme. In addition, IKKε can directly phosphorylate serine-46 of IκBα. (B) Regulation of NF-κB by TBK1 downstream of mutant K-ras in lung cancer. Mutant K-ras signals to several downstream pathways, including the MAP kinase, PI(3) kinase, and RAL GTPase pathways. K-ras-associated RAL guanine nucleotide exchange factors (Ral-GEFs) promote the active, GTP-bound state of the RAL proteins. RalB interacts with Sec5, which in turn recruits TBK1, causing kinase activation. TBK1 triggers classical NF-κB pathway activation, as judged by the accumulation of nuclear p50/c-rel heterodimers. Because TBK1 can only phosphorylate one serine in IκBα, an as yet unknown kinase must cooperate with TBK1 to achieve dual IκBα phosphorylation.
Paper: Oncogenic Activation of NF-κB. Louis M. Staudt. Cold Spring Harb Perspect Biol. 2010 Jun;2(6):a000109. PMC2869521, Figure 4
Pathway figure: Solid tumors activate the NFKB pathway to maintain cell survival
